Pathway: tetrahydrofolylpolyglutamate biosynthesis
Organism: Saccharomyces cerevisiae (strain Lalvin QA23) (Baker's yeast)

Class: Cofactor biosynthesis

Member: Folylpolyglutamate synthase, gene MET7, UniProt E7KUJ4, EC 6.3.2.17
  (6S)-5,6,7,8-tetrahydrofolyl-(gamma-L-Glu)(n) + L-glutamate + ATP = (6S)-5,6,7,8-tetrahydrofolyl-(gamma-L-Glu)(n+1) + ADP + phosphate + H(+) [RHEA:10580]
  Cofactors: a monovalent cation
  Location: Mitochondrion inner membrane. Mitochondrion matrix. Cytoplasm
  Function: Catalyzes conversion of folates to polyglutamate derivatives allowing concentration of folate compounds in the cell and the intracellular retention of these cofactors, which are important substrates for most of the folate-dependent enzymes that are involved in one-carbon transfer reactions involved in purine, pyrimidine and amino acid synthesis. Required for methionine synthesis and maintenance of intact mitochondrial DNA. Involved in telomere maintenance (By similarity).
  Evidence for the pathway: by similarity
